Illustration of lactate shuttling after consuming dietary carbohydrate: the postprandial period (the postprandial lactate shuttle)
Lactate in contemporary biology: a phoenix risen. George A. Brooks, et al. J Physiol. ;600(5):1229-1251. PMC9188361, F3

Depending on liver glycogen content some dietary glucose bypasses liver and enters the systemic circulation. From there glucose is taken up by non‐contracting muscles, particularly red and intermediate fibres (James et al. , ). Glycolysis in these and other driver tissues results in lactate release into the central venous circulation and uptake by the recipient liver from the arterial circulation. Paradoxically, this circuitous, ‘indirect pathway,’ is preferred over glucose for hepatic glycogen synthesis (Foster, ). In contrast, glucose from dietary consumption or digestion or carbohydrate in the GI tract can be taken up by liver on the first circulatory pass for ‘direct’ glycogen synthesis. Again as indicated in Fig. , lactate released from driver cells and tissues supports cerebral metabolic needs (Glenn et al. a,) and functions such as glutamatergic signalling (Pellerin & Magistretti, ). Similarly, systemic lactate and fatty acids from digestion serve as an energy source for the heart (Bergman et al. 2009a,b). Figures and illustrate the extent of lactate shuttling under diverse conditions.
